NR0B2 (Homo sapiens): relations recorded in Comparative Toxicogenomics Database
Gene-to-gene relations here were derived automatically, often by joining two papers through a shared chemical. They need not mean that one gene acts on the other.

NR0B2 changes the state of ADIPOQ [PMID 22062806, 24802182]; AGER [PMID 19833897, 22062806]; ALB [PMID 16313995, 22062806]; APOB [PMID 19489629, 22062806]; APOE [PMID 22062806, 24802182]; AZGP1 [PMID 22062806, 24802182]; BID [PMID 12388107, 19587355, 22062806]; C1R [PMID 22062806, 24802182]; C1S [PMID 22062806, 24802182]; CALU [PMID 22062806, 24802182]; CASP1 [PMID 22062806, 27783111, 35607288, 35961541]; CASP3 [PMID 17309078, 18004065, 22062806, 22524206, 23453443, 24349266 and 8 more]; CASP9 [PMID 22062806, 30431688]; CCL2 [PMID 16600694, 17665966, 19158351, 22036992, 22062806, 23329836 and 1 more]; CEACAM1 [PMID 19924377, 22062806]; CEBPA [PMID 22062806, 24376792]; CEBPB [PMID 22062806, 24376792]; CEBPD [PMID 22062806, 24376792]; CFL1 [PMID 22062806, 24802182]; CHD2 [PMID 22062806, 29042441]; COL1A1 [PMID 22062806, 24802182]; COL1A2 [PMID 22062806, 24802182]; COL3A1 [PMID 22062806, 24802182]; COL4A2 [PMID 22062806, 24802182]; COL5A1 [PMID 22062806, 24802182].
NR0B2 changes the state of COL6A1 [PMID 22062806, 24802182]; COL6A2 [PMID 22062806, 24802182]; CTSL [PMID 22062806, 24802182]; CXCL5 [PMID 22062806, 32613381]; CXCL8 [PMID 17665966, 21682256, 22062806, 35264022]; DAXX [PMID 14505347, 22062806]; EDN1 [PMID 22062806, 24376792]; ENO1 [PMID 22062806, 24802182]; ENO2 [PMID 22062806, 24802182]; EP300 [PMID 22062806, 25192544]; ERBB2 [PMID 18655187, 22062806]; FN1 [PMID 16320596, 21829520, 22062806, 24802182]; GCG [PMID 838844, 22062806]; GH1 [PMID 838844, 22062806]; GHRL [PMID 22062806, 28834253]; GPT [PMID 22062806, 37586544]; GSDMD [PMID 22062806, 35607288]; GSN [PMID 22062806, 24802182]; HBB [PMID 22062806, 25679220, 28911973]; HIBCH [PMID 22062806, 24802182]; HIF1A [PMID 22062806, 25192544]; HMGB1 [PMID 19833897, 22062806]; HNF4A [PMID 17992261, 22062806]; HP [PMID 22062806, 24802182]; HSP90AA1 [PMID 18655187, 22062806].
NR0B2 changes the state of HSP90B1 [PMID 22062806, 24802182]; HSPB1 [PMID 22062806, 24802182]; ICAM1 [PMID 15304054, 22062806]; IL18 [PMID 22062806, 34212273, 35607288]; IL1B [PMID 19861503, 22062806, 26341651, 30031708, 30802477, 31838053 and 4 more]; IL6 [PMID 14766238, 15304054, 15528032, 17665966, 21682256, 22036992 and 9 more]; INS [PMID 838844, 9032110, 10430617, 10967106, 15153144, 15531508 and 23 more]; IRS1 [PMID 10430617, 22062806]; JUN [PMID 19833897, 22062806, 28478229]; KCNMA1 [PMID 21413024, 22062806]; KCNMB1 [PMID 21413024, 22062806]; MAFA [PMID 22062806]; MAP3K5 [PMID 14505347, 22062806]; MMP1 [PMID 22062806]; MMP2 [PMID 22062806, 26179980]; MMP9 [PMID 22062806, 28478229]; MTOR [PMID 22062806]; NAMPT [PMID 22062806, 23536823]; NCOR1 [PMID 22062806, 33930463]; NR2F1 [PMID 17992261, 22062806]; PAIP2 [PMID 12820898, 22062806]; PARP1 [PMID 17309078, 22062806, 28478229]; PEBP1 [PMID 22062806, 24802182]; PIK3R1 [PMID 10430617, 22062806]; PKM [PMID 22062806, 23086999].
NR0B2 changes the state of PPARGC1A [PMID 22062806, 35445903]; PSMB5 [PMID 22062806, 24802182]; PTGDS [PMID 22062806, 24802182]; PTK2 [PMID 17065336, 17309078, 18973755, 19767878, 19892008, 20224876 and 9 more]; RELA [PMID 19833897, 22062806, 28478229, 33930463]; S100A12 [PMID 19833897, 22062806]; S100A8 [PMID 19833897, 22062806]; S100A9 [PMID 22062806, 24802182]; SELE [PMID 15304054, 22062806]; SERPINE1 [PMID 16320596, 22062806]; SERPINF1 [PMID 22062806, 24802182]; SHBG [PMID 17992261, 22062806]; SIRT1 [PMID 22062806, 24451382]; SLC2A5 [PMID 12820898, 22062806]; SOD1 [PMID 12626432, 22062806]; SOD2 [PMID 17309078, 22062806, 24802182]; SRI [PMID 22062806, 33930463]; TAGLN [PMID 22062806, 24802182]; TAS1R1 [PMID 22062806, 33992720]; TAS1R2 [PMID 22062806, 33992720]; TAS1R3 [PMID 22062806, 33992720]; TCF19 [PMID 22062806, 29042441]; TGFB1 [PMID 17199790, 22062806]; TIMP1 [PMID 22062806, 24802182]; TNF [PMID 11726202, 22062806, 26341651, 30031708, 30802477, 31838053 and 4 more].
NR0B2 changes the state of TNFRSF11B [PMID 19924377, 22062806]; TXN [PMID 22062806, 24802182]; UCHL3 [PMID 22062806, 24802182]; VCAM1 [PMID 15304054, 22062806]; VEGFA [PMID 12147617, 22062806]; VIM [PMID 22062806, 24802182]; XBP1 [PMID 22062806, 31022492]; XRCC5 [PMID 22062806, 22926048]; XRCC6 [PMID 22062806, 22926048]; YY1 [PMID 22062806, 35445903].
NR0B2 controls expression of COL1A1 [PMID 19593819]; CYP1A1 [PMID 11368516]; SERPINE1 [PMID 19593819]; UGT1A6 [PMID 11368516].
NR0B2 controls production of Glucose [PMID 22062806].
NR0B2 has its expression controlled by ESR1 [PMID 35802278]; NR1H4 [PMID 17963371, 19072826, 21480330, 22540009]; NR5A2; PPARA [PMID 19710929]; PRKAA1 [PMID 26044878]; PRKAA2 [PMID 26044878]; SIRT1 [PMID 26044878]; VDR [PMID 30419252].
NR0B2 has its state changed by ADIPOQ [PMID 19081562, 29389661, 32088792]; AKR1C3 [PMID 19010312, 20036328, 29389661, 32088792]; BMP15 [PMID 22366471, 29389661, 32088792]; BMP2 [PMID 23313114, 29389661, 32088792]; CGA [PMID 19501113, 20378682, 22451503, 29389661, 32088792]; CGB3 [PMID 8263139, 18191855, 19368227, 20130263, 22429990, 22461451 and 3 more]; CGB5 [PMID 8263139, 18191855, 19368227, 20130263, 22429990, 22461451 and 3 more]; CGB8 [PMID 8263139, 18191855, 19368227, 20130263, 22429990, 22461451 and 3 more]; COMT [PMID 15288375, 29389661, 32088792]; CYP19A1 [PMID 9435150, 16024248, 16030167, 16054388, 16569475, 21259292 and 5 more]; CYP1A1 [PMID 29389661, 31374317, 32088792]; CYP2C19 [PMID 9714305, 29389661, 32088792]; ESR1 [PMID 16061840, 29389661, 32088792]; ESRRA [PMID 20351196, 29389661, 32088792]; FGF8 [PMID 29389661, 32088792]; FGF9 [PMID 22798350, 29389661, 32088792]; FSHB [PMID 8263139, 17028438, 18535249, 19081562, 19501113, 22067323 and 13 more]; GDF9 [PMID 22366471, 29389661, 32088792]; HSD17B1 [PMID 16054388, 18855374, 29389661, 32088792]; HSD17B12 [PMID 16166196, 17280614, 17641292, 29389661, 32088792]; HSD17B2 [PMID 16054388, 29389661, 32088792]; HSD17B4 [PMID 16054388, 29389661, 32088792]; HSD17B7 [PMID 16054388, 29389661, 32088792]; IGF1 [PMID 17656051, 19081562, 21239528, 21315524, 22798350, 23152920 and 3 more]; IGF2 [PMID 24055520, 29389661, 32088792].
NR0B2 has its state changed by LHB [PMID 8263139, 19394185, 23433069, 29389661, 32088792]; NAMPT [PMID 23315983, 29389661, 32088792]; PRL [PMID 2943108, 12650681, 29389661, 32088792]; SULT1E1 [PMID 29389661, 32088792]; TGFB1 [PMID 18635743, 29389661, 32088792]; TNF [PMID 16030167, 29389661, 32088792].
NR0B2 is affected by (+)-epicatechin-3-O-gallate [PMID 22178739]; (-)-epigallocatechin 3-gallate [PMID 22178739]; 1-[(4-chlorophenyl)-phenylmethyl]-4-methylpiperazine [PMID 15342952]; 1-naphthyl isothiocyanate [PMID 17175557, 19181614, 25655198, 27317372, 27344345, 33749747]; 17beta-estradiol [PMID 29389661, 31646340, 32088792, 35802278]; 17beta-hydroxy-17-methylestra-4,9,11-trien-3-one [PMID 28751236]; 1alpha,25-dihydroxy-2beta-(3-hydroxypropoxy)vitamin D3 [PMID 20947021]; 2,2',4,4',5,5'-hexachlorobiphenyl [PMID 27589886]; 2,3,7,8-tetrachlorodibenzodioxine [PMID 16054898, 20106945, 20959002, 21215274, 21632981, 33387578]; 3-methylcholanthrene [PMID 19118567]; 4,4'-sulfonyldiphenol [PMID 29389661]; Augmentin [PMID 34767876]; GW 3965 [PMID 32123961]; GW 4064 [PMID 14623915, 15644430, 15980055, 16269825, 19072826, 19963001 and 12 more]; GW 7647 [PMID 30611723]; Gold [PMID 36057382]; L-methionine [PMID 25712622]; LY294002 [PMID 25712622]; Lasiocarpine [PMID 32234424]; MeIQx [PMID 20816883]; N,N-diethyl-m-toluamide [PMID 27091632]; O-methyleugenol [PMID 32234424]; Resveratrol [PMID 23557933, 25905778, 26044878]; Silver [PMID 26014281]; U0126 [PMID 24819614].
NR0B2 is affected by actinomycin D [PMID 19593819]; aflatoxin B1 [PMID 20106945, 21632981]; all-trans-retinoic acid [PMID 18230668, 21274875, 30709899]; amitriptyline [PMID 15342952, 17175557]; anthra[1,9-cd]pyrazol-6(2H)-one [PMID 19593819]; antimony(0) [PMID 17547211]; arsenite(3-) [PMID 31646340]; benzo[a]pyrene [PMID 20127859, 21632981, 26238291, 27901495, 32234424]; benzo[a]pyrene diol epoxide I [PMID 26238291]; bexarotene [PMID 17630414, 23292798, 32123961]; bisphenol A [PMID 28751236, 29389661]; cadmium atom [PMID 31646340]; calcipotriol [PMID 30419252]; carbamazepine [PMID 24752500]; chenodeoxycholic acid [PMID 15629111, 15980055, 16037943, 16269825, 16357303, 16946559 and 13 more]; chlorpromazine [PMID 17175557]; cholic acid [PMID 12072388, 14684380, 15694933, 16002565, 16269825, 24189133 and 2 more]; choline [PMID 25712622]; chromium atom [PMID 17547211]; clavulanic acid [PMID 34767876]; clomipramine [PMID 17175557]; clothianidin [PMID 32201337]; clozapine [PMID 15342952, 17175557]; copper(II) sulfate [PMID 19549813]; cyclosporin A [PMID 20106945, 25562108, 27344345, 32253466].
NR0B2 is affected by cyproterone acetate [PMID 28751236]; deoxycholic acid [PMID 22540009, 25055961, 25582706, 27743861, 33819548]; diclofenac [PMID 24752500]; dicrotophos [PMID 28302478]; diethylstilbestrol [PMID 32088792]; dipotassium bis[mu-tartrato(4-)]diantimonate(2-) trihydrate [PMID 17547211]; disopyramide [PMID 15342952]; dorsomorphin [PMID 19593819]; enilconazole [PMID 32201337]; farnesol [PMID 30611723]; fenofibrate [PMID 19593819]; fipronil [PMID 27091632]; flecainide [PMID 17175557]; fluoxetine [PMID 15342952, 17175557]; fulvestrant [PMID 31646340]; gallocatechin [PMID 22178739]; ginsenoside Re [PMID 21971952]; ginsenoside Rg2 [PMID 22062806]; glycochenodeoxycholic acid [PMID 33819548]; glycocholic acid [PMID 33819548]; glycodeoxycholic acid [PMID 33819548]; guggulsterone [PMID 22414727, 35523117]; haloperidol [PMID 17175557]; hydrogen peroxide [PMID 23410634]; icariside II [PMID 35802278].
NR0B2 is affected by imatinib methanesulfonate [PMID 22414727]; imipramine [PMID 15342952]; isoniazide [PMID 32673658]; ketoconazole [PMID 15342952, 17175557]; lithocholic acid [PMID 17963371, 19562681, 20888898, 22540009, 22982774, 25055961 and 2 more]; loratadine [PMID 15342952]; menadione [PMID 23410634]; methoxsalen [PMID 30419252]; nickel dichloride [PMID 17547211]; obeticholic acid [PMID 15644430, 15911693, 15980055, 26655953, 27255380, 27939613 and 1 more]; oleic acid [PMID 30611723]; paracetamol [PMID 33819548]; paxilline [PMID 32123961]; pentamidine [PMID 15342952]; perfluorononanoic acid [PMID 32588087]; perfluorooctane-1-sulfonic acid [PMID 21723365, 32253466, 32588087]; perfluorooctanoic acid [PMID 32253466, 37302725]; perhexiline [PMID 15342952, 17175557]; phenol [PMID 17547211]; pirinixic acid [PMID 19710929]; potassium dichromate [PMID 17547211]; quercetin [PMID 21632981, 25712622]; resorcinol [PMID 22623647]; rifampicin [PMID 15670600, 34689256]; sertraline [PMID 15342952].
NR0B2 is affected by silicon dioxide [PMID 25895662]; sirtinol [PMID 26044878]; sodium arsenite [PMID 29301061]; sotalol [PMID 15342952, 17175557]; sumatriptan [PMID 15342952]; tamoxifen [PMID 15342952, 17175557, 17555576, 23665804]; tartrazine [PMID 33819548]; taurocholic acid [PMID 18706437]; tert-butyl hydroperoxide [PMID 23410634]; thioridazine [PMID 17175557]; triclosan [PMID 29596926, 33819548, 34681664]; urethane [PMID 28818685]; ursodeoxycholic acid [PMID 16764892, 18706437, 21274875, 25055961, 25582706]; valproic acid [PMID 17175557]; zimeldine [PMID 17175557].
NR0B2 is in a complex with AR; ESR1; PRMT2; RXRA; VDR.